MNXR204535: reaction in the MetaNetX namespace

Reaction: diclofenac (MNXM155315) [side 1] = diclofenac (MNXM155315) [side 2]
Mass and charge balanced. Transport between compartments.

The same reaction in each source database:
- VMH DCFte: Diclofenac [cytosol] => Diclofenac [extracellular]
- VMH DCFtepp: Diclofenac [cytosol] => Diclofenac [periplasm]
- VMH DCFtex: Diclofenac [extracellular] => Diclofenac [periplasm]
